Curated chemical-gene interactions, Comparative Toxicogenomics Database
Organism: Canis lupus familiaris

The compound affects the localization of protein:
- SLC6A9 (PMID 19473961)

Interactions in context:
- Tetradecanoylphorbol Acetate promotes the reaction [the compound affects the localization of SLC6A9 protein] (PMID 19473961)

Effects on cell and tissue processes:
- the compound results in increased protein transport, in Kidney, Cell Line (PMID 19473961)
- Tetradecanoylphorbol Acetate promotes the reaction [the compound results in increased protein transport], in Kidney, Cell Line (PMID 19473961)

Compound: Monensin (MeSH D008985)
